A compound

Properties
* Formula: C34H64O13
* Exact mass: 680.4347
* Mol weight: 680.8642

Classification
* Lipids > FA  Fatty acyls > FA13 Fatty acyl glycosides > FA1302 Sophorolipids

The compound described above: 13-Sophorosyloxydocosanoic acid
KEGG compound C18191

Cross-references
* PubChem: 96024407
* ChEBI: 26723
* LIPIDMAPS: LMFA13020004
* NIKKAJI: J2.073.089G
